Micafungin Action Pathway (SMP0126061, PW127636)

Organism: Homo sapiens
Category: Metabolite Pathway / Drug Action

Proteins:
ABC transporter

Genes in the diagram:
CDR20291_0805, fksA

Compounds and other labels in the diagram:
1,3-β-D-Glucan; ABC Transporter; Hydrogen Ion; Micafungin; Protein

Description:
Micafungin, also known as Mycamine, is an echinocandin antifungal agent used for the treatment of candidemia, acute disseminated candidiasis, and certain other fungal infections..More commonly, Micafungin is used against Aspergillus infections, and only used against some Candida infections. It is also used to treat the prophylaxis of Candida infections during stem cell transplantation. It is a glucan synthesis inhibitor which is essential for cell wall synthesis. Micafungin inhibits glucan synthase, an enzyme present in fungal, but not mammalian cells. This prevents the synthesis of 1,3-β-D-glucan, an essential component of the fungal cell wall, which ultimately leads to osmotic instability and cell death.

References:
PMID 19724014, PMID 19463275, PMID 16960253, PMID 16990627, PMID 15101786, PMID 29126136